Ortholog: ETS domain-containing transcription factor ERF
KEGG ortholog K09434
Symbol: ERF

[Diseases]
  Craniosynostoses (H02160)
  Chitayat syndrome (H02630)

[Functional classification]
  KEGG Orthology (KO) > Brite Hierarchies > Protein families: genetic information processing > Transcription factors
  Transcription factors > Eukaryotic type > Helix-turn-helix > Tryptophan clusters Ets-type

[Genes in model organisms]
  Homo sapiens (human): ERF
  Mus musculus (house mouse): Erf
  Rattus norvegicus (rat): Erf
  Danio rerio (zebrafish): erf, erfl3

[References]
  Papadaki C et al. Transcriptional repressor erf determines extraembryonic ectoderm differentiation. Mol Cell Biol 27:5201-13 (2007) doi:10.1128/MCB.02237-06
